Adenosylcobalamin biosynthesis in Rhizobium etli (strain ATCC 51251 / DSM 11541 / JCM 21823 / NBRC 15573 / CFN 42)

Class: Cofactor biosynthesis

Member: Cobyric acid synthase, gene cobQ (RHE_CH02494), UniProt Q2K7B5
  Function: Catalyzes amidations at positions B, D, E, and G on adenosylcobyrinic A,C-diamide. NH(2) groups are provided by glutamine, and one molecule of ATP is hydrogenolyzed for each amidation.
  Evidence for the pathway: by sequence model

Sub-pathway: adenosylcobalamin from cob(II)yrinate a,c-diamide
Step 7 of 7: Adenosylcobinamide-GDP ribazoletransferase, gene cobS (RHE_CH02444), UniProt Q2K7G5, EC 2.7.8.26
  alpha-ribazole + adenosylcob(III)inamide-GDP = adenosylcob(III)alamin + GMP + H(+) [RHEA:16049]
  alpha-ribazole 5'-phosphate + adenosylcob(III)inamide-GDP = adenosylcob(III)alamin 5'-phosphate + GMP + H(+) [RHEA:23560]
  Cofactors: Mg(2+)
  Location: Cell inner membrane; Multi-pass membrane protein
  Evidence for the pathway: by sequence model
